Gabexate
Homo sapiens, Comparative Toxicogenomics Database, MeSH D016670

Interactions in context:
- Gabexate inhibits the reaction [SLC22A2 protein results in increased uptake of 4-(4-dimethylaminostyryl)-1-methylpyridinium] (PMID 21599003)

Effects on cell and tissue processes:
- Gabexate results in decreased viral life cycle, in Trachea, Epithelial Cells (PMID 26166259)
